Rnf152 (ring finger protein 152)
Mus musculus, UbiBrowser, known E3 ligase substrates

E3 family: RING

Substrates (1):
- Rheb (Ras homolog enriched in brain): PMID 30514904
